Caption: Summary of signaling pathways affected by ursonic acid (UNA). UNA induces apoptosis through the mediation of the mitochondria pathway in MGC-803 gastric cancer cells. On the other hand, UNA exerts antimetastatic effects via inhibition of ERK–CREB signaling. This regulation results in the downregulation of matrix metalloproteinase (MMP)-2 and MMP-9, and attenuation of invasion of A549 and H1299 NSCLC cells. UNA also negatively regulates the ERK-c-fos signaling pathway, leading to the inhibition of MMP-1 and possible suppression of skin aging.
Paper: Therapeutic Potential of Ursonic Acid: Comparison with Ursolic Acid. Juhyeon Son, et al. Biomolecules. 2020 Nov;10(11):1505. PMC7693102, F4
Pathway figure: Summary of signaling pathways affected by ursonic acid (UNA)
